Organism: Bacillus subtilis subsp. subtilis str. 168
Source: Abasy Atlas
Method: natural decomposition of the regulatory network into locally independent modules

Genes:
- amyC: ABC transporter permease
- amyD: ABC transporter permease
- melA: alpha-galactosidase
- msmE: sugar ABC transporter substrate-binding protein
- msmR: LacI family transcriptional regulator

Regulatory module: Module M105: transport
Enriched processes: transport (GO:0006810, q = 3.9e-02)
